SATB2
Type: protein
Organism: Homo sapiens
Identifier: Q9UPW6
Protein name: DNA-binding protein SATB2

Targets:
1. SATB2 down-regulates the activity of TP63 by binding. PMID 21965674
2. SATB2 up-regulates the quantity of IGHM by transcriptional regulation. PMID 14701874
3. SATB2 increases the expression of UPF3B by transcriptional regulation (indirect). PMID 23925499
4. SATB2 down-regulates the quantity of BCL11B by transcriptional regulation. PMID 31666685
5. SATB2 down-regulates the quantity of NR4A2 by transcriptional regulation. PMID 31666685